A KEGG ortholog group

Reactions catalysed
* 6-Hydroxy-3-succinoylpyridine + 2 NADH + 2 H+ + Oxygen <=> 2,5-Dihydroxypyridine + Succinate semialdehyde + 2 NAD+ + H2O (R09472)

Pathways
* Nicotinate and nicotinamide metabolism (map00760)
* Metabolic pathways (map01100)
* Microbial metabolism in diverse environments (map01120)

Modules
* Nicotine degradation, pyrrolidine pathway, nicotine => succinate semialdehyde (M00811)

Functional classification
* Enzymes > 1. Oxidoreductases > 1.14  Acting on paired donors, with incorporation or reduction of molecular oxygen > 1.14.13  With NADH or NADPH as one donor, and incorporation of one atom of oxygen into the other donor > 1.14.13.163  this ortholog

The ortholog described above: 6-hydroxy-3-succinoylpyridine 3-monooxygenase
KEGG ortholog K18276
Symbol: hspB
EC: 1.14.13.163

Cross-references
* GO: 0034910

References
* Tang H et al. A novel NADH-dependent and FAD-containing hydroxylase is crucial for nicotine degradation by Pseudomonas putida. J Biol Chem 286:39179-87 (2011) doi:10.1074/jbc.M111.283929
